ethyl 2-amino-6-bromo-4-(1-cyano-2-ethoxy-2-oxoethyl)-4H-chromene-3-carboxylate
Homo sapiens, Comparative Toxicogenomics Database, MeSH C456800

Interactions in context:
- [alvocidib co-treated with ethyl 2-amino-6-bromo-4-(1-cyano-2-ethoxy-2-oxoethyl)-4H-chromene-3-carboxylate] affects the localization of BAX protein (PMID 15634644)
- ethyl 2-amino-6-bromo-4-(1-cyano-2-ethoxy-2-oxoethyl)-4H-chromene-3-carboxylate inhibits the reaction [BCL2 protein results in decreased susceptibility to naringenin] (PMID 19124070)
- ethyl 2-amino-6-bromo-4-(1-cyano-2-ethoxy-2-oxoethyl)-4H-chromene-3-carboxylate inhibits the reaction [bisphenol A results in increased expression of BCL2 protein] (PMID 19796866)
- ethyl 2-amino-6-bromo-4-(1-cyano-2-ethoxy-2-oxoethyl)-4H-chromene-3-carboxylate inhibits the reaction [Estradiol results in increased expression of BCL2 protein] (PMID 19796866)
- [alvocidib co-treated with ethyl 2-amino-6-bromo-4-(1-cyano-2-ethoxy-2-oxoethyl)-4H-chromene-3-carboxylate] results in decreased expression of BCL2L1 protein (PMID 15634644)
- [alvocidib co-treated with ethyl 2-amino-6-bromo-4-(1-cyano-2-ethoxy-2-oxoethyl)-4H-chromene-3-carboxylate] results in increased cleavage of BID protein (PMID 15634644)
- [alvocidib co-treated with ethyl 2-amino-6-bromo-4-(1-cyano-2-ethoxy-2-oxoethyl)-4H-chromene-3-carboxylate] results in increased cleavage of CASP3 protein (PMID 15634644)
- [alvocidib co-treated with ethyl 2-amino-6-bromo-4-(1-cyano-2-ethoxy-2-oxoethyl)-4H-chromene-3-carboxylate] results in increased cleavage of CASP8 protein (PMID 15634644)
- [alvocidib co-treated with ethyl 2-amino-6-bromo-4-(1-cyano-2-ethoxy-2-oxoethyl)-4H-chromene-3-carboxylate] results in increased cleavage of CASP9 protein (PMID 15634644)
- [alvocidib co-treated with ethyl 2-amino-6-bromo-4-(1-cyano-2-ethoxy-2-oxoethyl)-4H-chromene-3-carboxylate] results in decreased expression of CCND1 protein (PMID 15634644)
- [alvocidib co-treated with ethyl 2-amino-6-bromo-4-(1-cyano-2-ethoxy-2-oxoethyl)-4H-chromene-3-carboxylate] affects the localization of CYCS protein (PMID 15634644)
- [alvocidib co-treated with ethyl 2-amino-6-bromo-4-(1-cyano-2-ethoxy-2-oxoethyl)-4H-chromene-3-carboxylate] affects the localization of DIABLO protein (PMID 15634644)
- [alvocidib co-treated with ethyl 2-amino-6-bromo-4-(1-cyano-2-ethoxy-2-oxoethyl)-4H-chromene-3-carboxylate] results in increased phosphorylation of and results in increased activity of MAPK14 protein (PMID 15634644)
- [alvocidib co-treated with ethyl 2-amino-6-bromo-4-(1-cyano-2-ethoxy-2-oxoethyl)-4H-chromene-3-carboxylate] results in increased phosphorylation of and results in increased activity of MAPK8 protein (PMID 15634644)
- [alvocidib co-treated with ethyl 2-amino-6-bromo-4-(1-cyano-2-ethoxy-2-oxoethyl)-4H-chromene-3-carboxylate] results in decreased expression of MCL1 protein (PMID 15634644)
- [alvocidib co-treated with ethyl 2-amino-6-bromo-4-(1-cyano-2-ethoxy-2-oxoethyl)-4H-chromene-3-carboxylate] results in increased cleavage of PARP1 protein (PMID 15634644)

Effects on cell and tissue processes:
- ethyl 2-amino-6-bromo-4-(1-cyano-2-ethoxy-2-oxoethyl)-4H-chromene-3-carboxylate promotes the reaction [Tretinoin results in increased apoptotic process], in Neurons, Cell Line, Tumor (PMID 16568081)
- [ethyl 2-amino-6-bromo-4-(1-cyano-2-ethoxy-2-oxoethyl)-4H-chromene-3-carboxylate results in increased susceptibility to Topotecan] which results in increased apoptotic process, in Kidney, Tumor Cells, Cultured (PMID 20208132)
- ethyl 2-amino-6-bromo-4-(1-cyano-2-ethoxy-2-oxoethyl)-4H-chromene-3-carboxylate results in increased cell death, in Bone and Bones, Cell Line, Tumor (PMID 26416351)
- ethyl 2-amino-6-bromo-4-(1-cyano-2-ethoxy-2-oxoethyl)-4H-chromene-3-carboxylate inhibits the reaction [PRL protein inhibits the reaction [Methotrexate results in increased positive regulation of apoptotic process]], in HL-60 Cells (PMID 16520895)
